Curated chemical-gene interactions, Comparative Toxicogenomics Database
Organism: Homo sapiens

The compound analog results in decreased expression of mRNA:
- ABCA12, ABCG1, ADRA2A, ALDH8A1, ALOX5, AMACR, ANK3, ANXA9, AQP3, ARG2, BAG4, BCL6, BEND5, BMP2, BORA, CA12, CA4, CA9, CAPN6, CARF, CD14, CD1D, CEP76, CHI3L1, CHL1, CHP1, CLU, CMAHP, CPD, CPT1B, CSPG5, CXCR4, CYP4B1, DCLK1, DEPTOR, DHRS7, DICER1, DLGAP1, DTX4, DZIP3, EGLN3, EMX2, ENPP2, ERV3-2, FAM13A, ZBED8, TENT5A, RIPOR2, FGB, FKBP5, FLRT3, FRMD4B, FSBP, FUBP1, FXR1, GAL3ST1, GLCE, GLUL, HILPDA, HIPK1, H2AC6, HOOK1, HOXD3, HOXD4, HSPA1A, HSPA1B, HSPA2, ID2, ID2B, ID4, IL1R2, INO80B, KCNB1, KLF9, KLHL24, KMO, LCN2, MAF, MAOA, MEF2C, MMP28, MPHOSPH8, MTF2, NAT8, NEDD9, NEFL, NEFM, NF2, NOL3, NR2F1, NTRK2, PDE1A, PDE4D, PDE4DIP, PDLIM7, PIK3R1, PITX2, PPL, PPP1R3C, PSAT1, PTPN22, RARRES1, RASGRP1, RBBP5, RBM47, RCAN2, REL, REPS2, RGS2, RMND5A, RNASE4, RORA, RRAD, RSL1D1, RTN1, SCNN1A, SERPINA5, SERPINB4, SLC27A2, SLC2A5, SLC39A7, SLC6A6, SORBS1, SORL1, SPAG8, SPRY1, STC1, TACSTD2, TAF13, TCN1, TENM1, TFDP2, TFEC, THEMIS2, TMCC1, TMEM140, TMEM176B, TMEM255A, TMEM45A, TNFSF4, TOX3, TREM1, TRPM3, TRPS1, TXNIP, VAV3, VNN1, ZBTB16, ZFP36L2, ZNF155 (PMID 28534445)
- ZNF224 (PMID 28534445)

The compound analog results in increased expression of mRNA:
- ACRV1, ADAMTS12, ADCY2, ADORA3, AP3B2, APBB2, APOC2, AQP5, ARRB1, ATP10B, B3GNT4, BMP7, BNC1, CA14, CAMK2G, CASQ2, CCL20, CD1C, CD2, CD3E, CD84, CDKL5, CDSN, CEACAM21, CGA, CHAC1, CHRNB3, CNR2, CNTN5, COL5A1, COMT, CRISPLD2, CRYBB1, CSF2, CSGALNACT2, CXCL1, CXCL2, CXCL8, CYP2C19, CYP4A11, CYTH4, DCSTAMP, DDR1-DT, DKK4, DLGAP1, DNAH3, DNAJA4, DUOX2, E2F2, EFR3B, EPOR, EREG, FBLN1, FCGR1A, FCGR1CP, FGF4, FOSB, FXYD3, GALR3, GDF15, GFRA3, GFRA4, GLS, GP1BA, GRID2, GRM6, HMOX1, HPX, HSPB3, HTR3A, ICAM1, IFNA21, IFNG, IL13RA2, IL1RAPL2, IL6, INHBA, INSIG1, IRF5, KAZN, KLF12, KLK2, KLRB1, LALBA, LDLRAD4, LGALS4, LIMK1, LINC01278, LYST, MADCAM1, MAP3K19, MCM3AP, MUC2, MX2, MYO15B, MYO7A, NR2E1, NTRK2, OR10J1, OR2H2, OVOL2, PARD6B, PECAM1, PKLR, PKP1, PLA2G2A, PLCB1, PMAIP1, POLG, PSG11, PTPRT, RAD54B, RAMP3, RHD, RPS10P2, RPS8, SAP30, SIGLEC1, SIK1, SLC16A6, SLC22A14, SLC5A1, SPTBN5, STMN4, TAC3, TAL1, TCF20, TFF1, MEAK7, TNFAIP3, TP63, TRAV10, TRPM6, TSSK2, TTTY2, TTTY2B, UBE2D4, USP2, VGLL1, XPNPEP2, ZMAT4, ZNF236, ZNF343 (PMID 28534445)

The compound results in increased expression of mRNA:
- ALK, CCL20, CSF2, CXCL2, CXCL5, CXCL8, DDIT3, DDX11, DDX12P, EPOR, GDF15, HMOX1, ICAM1, INSIG1, PART1, POLG, RND3, SIK1, TMEM151B, ZNF343 (PMID 28534445)
- ARHGEF26, EDNRB, GPR20, HLA-F, NT5C2, POLM, USP36 (PMID 20849824)
- IL1B (PMID 29594315)
- TMPRSS2 (PMID 32808185)

The compound results in decreased expression of mRNA:
- BMP2, CCNE2, RIPOR2, FLRT3, ID4, JAG1, PITX2, RBBP5, RGS2, SGK3, TFDP2, VAV3, ZBED2, ZFX, ZFY, ZNF652 (PMID 28534445)
- ATG3, GLOD4, IGFBP5, KCNQ4, LSG1, NPRL2, PAIP1, PARD3, RUNX3, SLIT1, ZNF671 (PMID 20849824)

The compound analog results in increased expression of:
- MIR106B, MIR1180, MIR17, MIR181C, MIR320C2, MIR320E, MIR421, MIR423, MIR99B (PMID 28534445)

The compound analog results in decreased expression of:
- MIR181D, MIR3141, MIR3197, MIR4298, MIR494, MIR885, MIRLET7G (PMID 28534445)

The compound results in increased expression of:
- MIR1268A, MIR1275, MIR138, MIR2277, MIR423 (PMID 28534445)
- IFNGR1 (PMID 12803856)

The compound results in decreased expression of:
- MIR3153, MIR3197, MIR4298, MIR494 (PMID 28534445)

The compound results in decreased expression of protein:
- EPO (PMID 2299214)

The compound results in decreased activity of protein:
- HIF1A (PMID 16189267)

Interactions in context:
- the compound inhibits the reaction [[HIF1A protein binds to ARNT protein] which binds to EPO enhancer] (PMID 16189267)
- [the compound co-treated with lipopolysaccharide, E. coli O26-B6] results in increased expression of CXCL8 mRNA (PMID 29594315)
- the compound inhibits the reaction [Oxygen deficiency results in increased expression of ENO1 mRNA] (PMID 16189267)
- the compound results in increased expression of and results in increased secretion of ENO1 protein (PMID 26259607)
- the compound inhibits the reaction [Oxygen deficiency promotes the reaction [HIF1A protein binds to EP300 protein]] (PMID 16189267)
- the compound inhibits the reaction [Oxygen deficiency results in increased expression of EPO mRNA] (PMID 16189267)
- the compound inhibits the reaction [GSTP1 protein results in increased metabolism of 1-chloro-2,4-dinitrobenzene-glutathione conjugate] (PMID 23769903)
- the compound promotes the reaction [HIF1AN protein binds to and results in increased hydroxylation of and results in decreased activity of HIF1A protein] (PMID 16189267)
- the compound results in increased expression of and results in increased secretion of HSPA8 protein (PMID 26259607)
- [the compound co-treated with Ionomycin co-treated with Tetradecanoylphorbol Acetate] results in decreased expression of IFNG mRNA (PMID 29594315)
- [Antimony Sodium Gluconate co-treated with the compound] results in increased expression of IFNG protein (PMID 17911647)
- [Antimony Sodium Gluconate co-treated with the compound] results in decreased expression of IL10 protein (PMID 17911647)
- [the compound co-treated with Ionomycin co-treated with Tetradecanoylphorbol Acetate] results in decreased expression of IL2 mRNA (PMID 29594315)
- the compound inhibits the reaction [Oxygen deficiency results in increased expression of PGK1 mRNA] (PMID 16189267)
- [Antimony Sodium Gluconate co-treated with the compound] results in decreased expression of TGFB1 protein (PMID 17911647)

Effects on cell and tissue processes:
- the compound inhibits the reaction [KCNH2 protein results in increased cell population proliferation], in NIH 3T3 Cells (PMID 24830940)
- the compound results in decreased cellular metabolic process, in Hep G2 Cells (PMID 28629242)
- the compound results in increased Fc-gamma receptor signaling pathway involved in phagocytosis, in Neutrophils (PMID 3049672)
- Sodium Benzoate inhibits the reaction [the compound results in increased Fc-gamma receptor signaling pathway involved in phagocytosis], in Neutrophils (PMID 3049672)
- the compound results in decreased leukocyte chemotaxis, in Neutrophils, Cells, Cultured (PMID 7236361)
- the compound results in increased negative regulation of cell population proliferation, in Macrophages, Cell Line, Tumor (PMID 32112863)

Compound: Amphotericin B (MeSH D000666)
